Rnu2-8 (MGI:MGI:5305946)
GO-CAM causal activity model. Organism: Mus musculus.

Annotated activities:
- MGI:5305946 acts causally upstream of or within cerebellum development [mutant phenotype: PMID 22265417]
- MGI:5305946 acts causally upstream of or within neuron development [mutant phenotype: PMID 22265417]
- MGI:5305946 acts causally upstream of or within RNA splicing [mutant phenotype: PMID 22265417]
- MGI:5305946 acts causally upstream of or within cerebellar granular layer morphogenesis [mutant phenotype: PMID 22265417]